GRP
Organism: Homo sapiens
Protein name: Gastrin-releasing peptide

Receptors in cell-cell communication lists:
GRPR (Gastrin-releasing peptide receptor): listed by Baccin 2019 (via LIANA), CellChatDB (via LIANA), CellChatDB v2, CellPhoneDB (via LIANA), CellPhoneDB v5, CellTalkDB, Cellinker (via LIANA), ConnectomeDB2025, Guide to Pharmacology (via LIANA), HPMR (via LIANA), ICELLNET v2, LIANA consensus, LRdb, NeuronChatDB, NicheNet v1, NicheNet v2, OmniPath ligrecextra, Pavlicev 2017, Qiao 2014, Ramilowski 2015, connectomeDB2020, iTALK; GPR signalling; secreted signaling; KEGG: hsa04080; Signaling by Gastrin; ligand-receptor; Neuropeptide; secreted ligand; literature supported; stimulation; PMID 7838118, 19463875, 1720612, 10454496, 36724251, 21729729, 17251915
NMBR (Neuromedin-B receptor): listed by Baccin 2019 (via LIANA), CellChatDB v2, CellPhoneDB v5, CellTalkDB, ConnectomeDB2025, EMBRACE (via LIANA), ICELLNET v2, LIANA consensus, LRdb, NicheNet v1, NicheNet v2, OmniPath ligrecextra, Ramilowski 2015, connectomeDB2020, iTALK; GRP signalling; secreted signaling; Signaling by Gastrin; ligand-receptor; secreted ligand; literature supported; PMID 25209280, 29133874, 10545285
BRS3 (Bombesin receptor subtype-3): listed by Baccin 2019 (via LIANA), CellTalkDB, ConnectomeDB2025, ICELLNET v2, LIANA consensus, LRdb, NicheNet v2, OmniPath ligrecextra, Pavlicev 2017, Ramilowski 2015, connectomeDB2020, iTALK; secreted ligand; literature supported; stimulation; PMID 11112777, 30840614
FAP (Prolyl endopeptidase FAP): listed by Cellinker (via LIANA), LIANA consensus, NicheNet v2
ADRA1A (Alpha-1A adrenergic receptor): listed by NicheNet v1; predicted
ADRA1B (Alpha-1B adrenergic receptor): listed by NicheNet v1; predicted
ADRA1D (Alpha-1D adrenergic receptor): listed by NicheNet v1; predicted
AGTR1 (Type-1 angiotensin II receptor): listed by NicheNet v1; predicted
AVPR1A (Vasopressin V1a receptor): listed by NicheNet v1; predicted
AVPR1B (Vasopressin V1b receptor): listed by NicheNet v1; predicted
BDKRB1 (B1 bradykinin receptor): listed by NicheNet v1; predicted
BDKRB2 (B2 bradykinin receptor): listed by NicheNet v1; predicted
CASR (Extracellular calcium-sensing receptor): listed by NicheNet v1; predicted
CCKAR (Cholecystokinin receptor type A): listed by NicheNet v1; predicted
CCKBR (Gastrin/cholecystokinin type B receptor): listed by NicheNet v1; predicted
CHRM1 (Muscarinic acetylcholine receptor M1): listed by NicheNet v1; predicted
CHRM3 (Muscarinic acetylcholine receptor M3): listed by NicheNet v1; predicted
CHRM5 (Muscarinic acetylcholine receptor M5): listed by NicheNet v1; predicted
CYSLTR1 (Cysteinyl leukotriene receptor 1): listed by NicheNet v1; predicted
CYSLTR2 (Cysteinyl leukotriene receptor 2): listed by NicheNet v1; predicted
EDNRA (Endothelin-1 receptor): listed by NicheNet v1; predicted
EDNRB (Endothelin receptor type B): listed by NicheNet v1; predicted
F2R (Proteinase-activated receptor 1): listed by NicheNet v1; predicted
F2RL1 (Proteinase-activated receptor 2): listed by NicheNet v1; predicted
F2RL2 (Proteinase-activated receptor 3): listed by NicheNet v1; predicted
F2RL3 (Proteinase-activated receptor 4): listed by NicheNet v1; predicted
FFAR1 (Free fatty acid receptor 1): listed by NicheNet v1; predicted
FFAR2 (Free fatty acid receptor 2): listed by NicheNet v1; predicted
FFAR3 (Free fatty acid receptor 3): listed by NicheNet v1; predicted
FPR2 (N-formyl peptide receptor 2): listed by NicheNet v1; predicted
GCGR (Glucagon receptor): listed by NicheNet v1; predicted
GHSR (Growth hormone secretagogue receptor type 1): listed by NicheNet v1; predicted
GNRHR (Gonadotropin-releasing hormone receptor): listed by NicheNet v1; predicted
GPR132 (Probable G protein-coupled receptor 132): listed by NicheNet v1; predicted
GPR17 (Uracil nucleotide/cysteinyl leukotriene receptor): listed by NicheNet v1; predicted
GPR4 (G protein-coupled receptor 4): listed by NicheNet v1; predicted
GPR65 (G protein-coupled receptor 65): listed by NicheNet v1; predicted
GPR68 (G protein-coupled receptor 68): listed by NicheNet v1; predicted
GPRC6A (G protein-coupled receptor family C group 6 member A): listed by NicheNet v1; predicted
GRM1 (Metabotropic glutamate receptor 1): listed by NicheNet v1; predicted
GRM5 (Metabotropic glutamate receptor 5): listed by NicheNet v1; predicted
HCRTR1 (Orexin/Hypocretin receptor type 1): listed by NicheNet v1; predicted
HCRTR2 (Orexin receptor type 2): listed by NicheNet v1; predicted
HRH1 (Histamine H1 receptor): listed by NicheNet v1; predicted
HTR2A (5-hydroxytryptamine receptor 2A): listed by NicheNet v1; predicted
HTR2B (5-hydroxytryptamine receptor 2B): listed by NicheNet v1; predicted
HTR2C (5-hydroxytryptamine receptor 2C): listed by NicheNet v1; predicted
KISS1R (KiSS-1 receptor): listed by NicheNet v1; predicted
LPAR1 (Lysophosphatidic acid receptor 1): listed by NicheNet v1; predicted
LPAR2 (Lysophosphatidic acid receptor 2): listed by NicheNet v1; predicted
LPAR3 (Lysophosphatidic acid receptor 3): listed by NicheNet v1; predicted
LPAR4 (Lysophosphatidic acid receptor 4): listed by NicheNet v1; predicted
LPAR5 (Lysophosphatidic acid receptor 5): listed by NicheNet v1; predicted
LPAR6 (Lysophosphatidic acid receptor 6): listed by NicheNet v1; predicted
LTB4R (Leukotriene B4 receptor 1): listed by NicheNet v1; predicted
LTB4R2 (Leukotriene B4 receptor 2): listed by NicheNet v1; predicted
MCHR1 (Melanin-concentrating hormone receptor 1): listed by NicheNet v1; predicted
NMUR1 (Neuromedin-U receptor 1): listed by NicheNet v1; predicted
NMUR2 (Neuromedin-U receptor 2): listed by NicheNet v1; predicted
NPFFR1 (Neuropeptide FF receptor 1): listed by NicheNet v1; predicted
NPFFR2 (Neuropeptide FF receptor 2): listed by NicheNet v1; predicted
NPSR1 (Neuropeptide S receptor): listed by NicheNet v1; predicted
NTSR1 (Neurotensin receptor type 1): listed by NicheNet v1; predicted
NTSR2 (Neurotensin receptor type 2): listed by NicheNet v1; predicted
OPN4 (Melanopsin): listed by NicheNet v1; predicted
OXTR (Oxytocin receptor): listed by NicheNet v1; predicted
P2RY1 (P2Y purinoceptor 1): listed by NicheNet v1; predicted
P2RY10 (Putative P2Y purinoceptor 10): listed by NicheNet v1; predicted
P2RY2 (P2Y purinoceptor 2): listed by NicheNet v1; predicted
P2RY6 (P2Y purinoceptor 6): listed by NicheNet v1; predicted
PROKR1 (Prokineticin receptor 1): listed by NicheNet v1; predicted
PROKR2 (Prokineticin receptor 2): listed by NicheNet v1; predicted
PTAFR (Platelet-activating factor receptor): listed by NicheNet v1; predicted
PTGER1 (Prostaglandin E2 receptor EP1 subtype): listed by NicheNet v1; predicted
PTGFR (Prostaglandin F2-alpha receptor): listed by NicheNet v1; predicted
QRFPR (Pyroglutamylated RF-amide peptide receptor): listed by NicheNet v1; predicted
TACR1 (Substance-P receptor): listed by NicheNet v1; predicted
TACR2 (Substance-K receptor): listed by NicheNet v1; predicted
TACR3 (Neuromedin-K receptor): listed by NicheNet v1; predicted
TBXA2R (Thromboxane A2 receptor): listed by NicheNet v1; predicted
TRHR (Thyrotropin-releasing hormone receptor): listed by NicheNet v1; predicted
UTS2R (Urotensin-2 receptor): listed by NicheNet v1; predicted
XCR1 (Chemokine XC receptor 1): listed by NicheNet v1; predicted